# Blood group B type 3
KEGG glycan G00912
Also called: (Gal)2 (GalNAc)1 (LFuc)1

[Properties]
- Mass: 691.6
- Composition: (Gal)2 (GalNAc)1 (LFuc)1

[Classification]
- Blood groups and carbohydrate antigens [br08110.html] > ABO blood group
- Glycan epitopes [br08111.html]
